A KEGG ortholog group

[Pathways]
Protein processing in endoplasmic reticulum (map04141)

[Diseases]
Congenital disorders of glycosylation type I (H00118)

[Functional classification]
Enzymes > 3. Hydrolases > 3.5  Acting on carbon-nitrogen bonds, other than peptide bonds > 3.5.1  In linear amides > 3.5.1.52  this ortholog

Name of this ortholog: peptide-N4-(N-acetyl-beta-glucosaminyl)asparagine amidase
KEGG ortholog K01456
Symbol: NGLY1, PNG1
EC: 3.5.1.52

[Genes in model organisms]
Homo sapiens (human): NGLY1
Mus musculus (house mouse): Ngly1
Drosophila melanogaster (fruit fly): Pngl
Caenorhabditis elegans (nematode): png-1
Saccharomyces cerevisiae (budding yeast): PNG1
Arabidopsis thaliana (thale cress): PNG1
Rattus norvegicus (rat): Ngly1
Danio rerio (zebrafish): ngly1
Schizosaccharomyces pombe (fission yeast): ngl1
Oryza sativa japonica (Japanese rice): PNG1

[Cross-references]
GO: 0000224

[References]
Suzuki T et al. PNG1, a yeast gene encoding a highly conserved peptide:N-glycanase. J Cell Biol 149:1039-52 (2000) doi:10.1083/jcb.149.5.1039
Kim I et al. The Png1-Rad23 complex regulates glycoprotein turnover. J Cell Biol 172:211-9 (2006) doi:10.1083/jcb.200507149
Raasi S and Wolf DH. Ubiquitin receptors and ERAD: a network of pathways to the proteasome. Semin Cell Dev Biol 18:780-91 (2007) doi:10.1016/j.semcdb.2007.09.008
